Ro 32-0432
Rattus norvegicus, Comparative Toxicogenomics Database, MeSH C085989

Interactions in context:
- Ro 32-0432 inhibits the reaction [Tetradecanoylphorbol Acetate inhibits the reaction [CORO1B protein binds to ARPC2 protein]] (PMID 16027158)
- Ro 32-0432 inhibits the reaction [Tetradecanoylphorbol Acetate results in increased phosphorylation of CORO1B protein] (PMID 16027158)
- Ro 32-0432 inhibits the reaction [EDN1 protein results in increased activity of TH protein] (PMID 11911850)
- Ro 32-0432 inhibits the reaction [EDN1 protein results in increased expression of TH mRNA] (PMID 11911850)
- Ro 32-0432 inhibits the reaction [3,5-dihydroxyphenylglycine affects the localization of FMR1 mRNA] (PMID 15028757)
- Ro 32-0432 inhibits the reaction [3,5-dihydroxyphenylglycine affects the localization of FMR1 protein] (PMID 15028757)
- Ro 32-0432 inhibits the reaction [tributyltin promotes the reaction [Glucose results in increased secretion of INS1 protein]] (PMID 28180948)

Effects on cell and tissue processes:
- Ro 32-0432 inhibits the reaction [bisphenol A results in increased positive regulation of calcium ion import across plasma membrane], in Testis (PMID 29476780)
- Ro 32-0432 inhibits the reaction [tributyltin results in increased positive regulation of insulin secretion involved in cellular response to glucose stimulus], in Insulin-Secreting Cells, Cell Line (PMID 28180948)
- Ro 32-0432 inhibits the reaction [tributyltin results in increased positive regulation of protein kinase C activity], in Insulin-Secreting Cells, Cell Line (PMID 28180948)
